Arsenic Trioxide (part 21 of 26)
Homo sapiens, Comparative Toxicogenomics Database, MeSH D000077237

- Proanthocyanidins inhibits the reaction [[Arsenic Trioxide affects glutathione metabolic process] which results in decreased abundance of Glutathione], in Hepatocytes, Cell Line (PMID 31355259)
- RARA gene mutant form inhibits the reaction [Tretinoin inhibits the reaction [Arsenic Trioxide affects glutathione metabolic process]], in Myeloid Progenitor Cells, Cell Line, Tumor (PMID 25003661)
- RARA gene mutant form inhibits the reaction [Tretinoin inhibits the reaction [[Arsenic Trioxide affects glutathione metabolic process] which results in increased abundance of Glutathione]], in Myeloid Progenitor Cells, Cell Line, Tumor (PMID 25003661)
- Resveratrol promotes the reaction [Arsenic Trioxide results in increased glutathione metabolic process], in Myeloid Progenitor Cells, Cell Line, Tumor (PMID 25144547)
- Resveratrol promotes the reaction [[Arsenic Trioxide results in increased glutathione metabolic process] which results in decreased abundance of Glutathione], in Myeloid Progenitor Cells, Cell Line, Tumor (PMID 25144547)
- [sulforaphane co-treated with Arsenic Trioxide] affects glutathione metabolic process, in Myeloid Progenitor Cells, Cell Line, Tumor (PMID 22922937)
- [[sulforaphane co-treated with Arsenic Trioxide] affects glutathione metabolic process] which results in decreased abundance of Glutathione, in Myeloid Progenitor Cells, Cell Line, Tumor (PMID 22922937)
- Tretinoin inhibits the reaction [Arsenic Trioxide affects glutathione metabolic process], in Myeloid Progenitor Cells, Cell Line, Tumor (PMID 25003661)
- Tretinoin inhibits the reaction [[Arsenic Trioxide affects glutathione metabolic process] which results in increased abundance of Glutathione], in Myeloid Progenitor Cells, Cell Line, Tumor (PMID 25003661)
- Arsenic Trioxide results in decreased glutathione peroxidase activity, in Cell Line (PMID 29751151)
- Docosahexaenoic Acids inhibits the reaction [Arsenic Trioxide results in decreased glutathione peroxidase activity], in Cell Line (PMID 29751151)
- Arsenic Trioxide affects glycerophospholipid biosynthetic process, in Stomach, Cell Line, Tumor (PMID 27044562)
- 2-bromopalmitate promotes the reaction [[Arsenic Trioxide co-treated with Tretinoin] results in increased granulocyte differentiation], in Blood, Cell Line, Tumor (PMID 30076181)
- [Arsenic Trioxide co-treated with CSF2 protein] results in increased granulocyte differentiation, in Granulocytes (PMID 11480559)
- [Arsenic Trioxide co-treated with Tretinoin] results in increased granulocyte differentiation, in Blood, Cell Line, Tumor (PMID 30076181)
- Arsenic Trioxide results in increased histone H3 acetylation, in Myeloid Progenitor Cells, Cell Line, Tumor (PMID 27189198)
- Arsenic Trioxide results in increased histone H3 acetylation, in Colon, Cell Line (PMID 30748021)
- [Valproic Acid co-treated with Arsenic Trioxide] results in increased histone H3 acetylation, in Precursor Cells, B-Lymphoid, Cell Line, Tumor (PMID 25815518)
- Arsenic Trioxide affects the reaction [[LIG4 protein co-treated with POLQ protein] affects homologous recombination], in Blood Cells, Cell Line, Tumor (PMID 37530740)
- Arsenic Trioxide results in decreased homologous recombination, in Blood Cells, Cell Line, Tumor (PMID 37530740)
- Arsenic Trioxide inhibits the reaction [TGFB1 protein results in increased hydrogen peroxide biosynthetic process], in Lung, Fibroblasts, Cell Line (PMID 24762191)
- [Ethacrynic Acid co-treated with Arsenic Trioxide] results in increased hydrogen peroxide biosynthetic process, in HL-60 Cells (PMID 23082001)
- Arsenic Trioxide results in increased hypomethylation of CpG island, in Jurkat Cells (PMID 28565807)
- [Arsenic Trioxide results in increased hypomethylation of CpG island] which results in decreased methylation of SFRP1 gene, in Jurkat Cells (PMID 28565807)
- Arsenic Trioxide affects inflammatory response, in Stomach, Cell Line, Tumor (PMID 27044562)
- Arsenic Trioxide results in decreased intestinal epithelial cell differentiation, in Caco-2 Cells (PMID 29355690)
- Arsenic Trioxide results in decreased intestinal epithelial structure maintenance, in Caco-2 Cells (PMID 29355690)
- Arsenic Trioxide results in decreased intracellular pH reduction, in U937 Cells (PMID 11304686)
- Tetradecanoylphorbol Acetate inhibits the reaction [Arsenic Trioxide results in decreased intracellular pH reduction], in U937 Cells (PMID 11304686)
- Arsenic Trioxide results in increased intrinsic apoptotic signaling pathway in response to endoplasmic reticulum stress, in Cell Line, Tumor (PMID 22959511)
- Arsenic Trioxide results in increased iron import into cell, in Brain, Stem Cells, Bone Marrow, Epithelial Cells, Cell Line, Tumor (PMID 38266058)
- MT2A protein inhibits the reaction [Arsenic Trioxide affects JNK cascade], in Myoblasts, Cardiac, Cell Line (PMID 23664956)
- Arsenic Trioxide results in increased keratinocyte proliferation, in Keratinocytes, Cell Line (PMID 31232011)
- Arsenic Trioxide results in increased lactate dehydrogenase activity, in Lung, Epithelial Cells, Cell Line, Transformed, Extracellular Fluid (PMID 34303041)
- Arsenic Trioxide affects lactate metabolic process, in Bone and Bones, Cell Line, Tumor (PMID 38160894)
- [Arsenic Trioxide affects lactate metabolic process] which results in decreased abundance of Lactic Acid, in Bone and Bones, Cell Line, Tumor (PMID 38160894)
- Arsenic Trioxide promotes the reaction [[Ascorbic Acid affects lactate metabolic process] which results in decreased abundance of Lactic Acid], in Bone and Bones, Cell Line, Tumor (PMID 38160894)
- [Arsenic Trioxide results in increased susceptibility to Ascorbic Acid] which affects lactate metabolic process, in Bone and Bones, Cell Line, Tumor (PMID 38160894)
- [[Arsenic Trioxide results in increased susceptibility to Ascorbic Acid] which affects lactate metabolic process] which results in decreased abundance of Lactic Acid, in Bone and Bones, Cell Line, Tumor (PMID 38160894)
- Ascorbic Acid promotes the reaction [[Arsenic Trioxide affects lactate metabolic process] which results in decreased abundance of Lactic Acid], in Bone and Bones, Cell Line, Tumor (PMID 38160894)
- [Ascorbic Acid results in increased susceptibility to Arsenic Trioxide] which affects lactate metabolic process, in Bone and Bones, Cell Line, Tumor (PMID 38160894)
- [[Ascorbic Acid results in increased susceptibility to Arsenic Trioxide] which affects lactate metabolic process] which results in decreased abundance of Lactic Acid, in Bone and Bones, Cell Line, Tumor (PMID 38160894)
- Arsenic Trioxide results in increased L-aspartate:2-oxoglutarate aminotransferase activity, in Cell Line (PMID 29751151)
- Docosahexaenoic Acids inhibits the reaction [Arsenic Trioxide results in increased L-aspartate:2-oxoglutarate aminotransferase activity], in Cell Line (PMID 29751151)
- Arsenic Trioxide affects leukocyte homeostasis, in Blood, Leukocytes (PMID 30376134)
- Arsenic Trioxide results in increased lipid catabolic process, in Cell Line (PMID 29751151)
- Arsenic Trioxide results in increased lipid catabolic process, in Bronchi, Cell Line (PMID 28803342)
- Docosahexaenoic Acids inhibits the reaction [Arsenic Trioxide results in increased lipid catabolic process], in Cell Line (PMID 29751151)
- Grape Seed Proanthocyanidins inhibits the reaction [Arsenic Trioxide results in increased lipid catabolic process], in Bronchi, Cell Line (PMID 28803342)
- 3-methyladenine inhibits the reaction [Arsenic Trioxide results in increased lipid droplet disassembly], in Hepatic Stellate Cells, Cell Line (PMID 30677399)
- Arsenic Trioxide results in increased lipid droplet disassembly, in Hepatic Stellate Cells, Cell Line (PMID 30677399)
- MK-886 inhibits the reaction [Arsenic Trioxide results in increased lipid droplet disassembly], in Hepatic Stellate Cells, Cell Line (PMID 30677399)
- Taurine inhibits the reaction [Arsenic Trioxide results in increased lipid droplet disassembly], in Hepatic Stellate Cells, Cell Line (PMID 30677399)
- [Arsenic Trioxide co-treated with lipopolysaccharide, Escherichia coli O111 B4] results in increased lipid droplet formation, in Hep G2 Cells (PMID 30237538)
- allicin inhibits the reaction [Arsenic Trioxide results in increased lipid oxidation], in Liver (PMID 27561292)
- allicin inhibits the reaction [[Arsenic Trioxide results in increased lipid oxidation] which results in increased abundance of Malondialdehyde], in Liver (PMID 27561292)
- Arsenic Trioxide promotes the reaction [[[TVB-3664 co-treated with trametinib] results in increased lipid oxidation] which results in increased oxidation of C11-BODIPY(581-591)], in Melanocytes, Cell Line, Tumor (PMID 37072838)
- Arsenic Trioxide results in increased lipid oxidation, in Liver (PMID 27561292)
- Arsenic Trioxide results in increased lipid oxidation, in Umbilical Veins, Human Umbilical Vein Endothelial Cells, Cells, Cultured (PMID 27750169)
- [Arsenic Trioxide results in increased lipid oxidation] which results in increased abundance of Malondialdehyde, in Liver (PMID 27561292)
- [Arsenic Trioxide results in increased lipid oxidation] which results in increased abundance of Malondialdehyde, in Umbilical Veins, Human Umbilical Vein Endothelial Cells, Cells, Cultured (PMID 27750169)
- [TVB-3664 co-treated with trametinib co-treated with Arsenic Trioxide] results in increased lipid oxidation, in Melanocytes, Cell Line, Tumor (PMID 37072838)
- [[TVB-3664 co-treated with trametinib co-treated with Arsenic Trioxide] results in increased lipid oxidation] which results in increased abundance of Malondialdehyde, in Melanocytes, Cell Line, Tumor (PMID 37072838)
- Arsenic Trioxide results in increased lysosome organization, in B-Lymphocytes, Cell Line, Tumor (PMID 30338810)
- Chloroquine inhibits the reaction [Arsenic Trioxide results in increased lysosome organization], in B-Lymphocytes, Cell Line, Tumor (PMID 30338810)
- Arsenic Trioxide promotes the reaction [THPO protein results in increased megakaryocyte differentiation], in Fetal Blood, Megakaryocyte Progenitor Cells, Cells, Cultured (PMID 16360329)
- Arsenic Trioxide results in increased megakaryocyte differentiation, in Erythrocytes, Cell Line, Tumor (PMID 16360329)
- Arsenic Trioxide results in increased megakaryocyte differentiation, in K562 Cells (PMID 16360329)
- Arsenic Trioxide results in increased megakaryocyte differentiation, in Fetal Blood, Megakaryocyte Progenitor Cells, Cells, Cultured (PMID 16360329)
- Arsenic Trioxide results in decreased microvillus organization, in Caco-2 Cells (PMID 29355690)
- Arsenic Trioxide affects mitochondrial depolarization, in Hepatocytes, Cell Line, Tumor (PMID 18022205)
- Dithiothreitol inhibits the reaction [Arsenic Trioxide affects mitochondrial depolarization], in Hepatocytes, Cell Line, Tumor (PMID 18022205)
- Arsenic Trioxide affects mitotic cell cycle, in MCF-7 Cells (PMID 32645343)
- [Arsenic Trioxide affects mitotic cell cycle] which results in decreased mitotic S phase, in MCF-7 Cells (PMID 32645343)
- [Arsenic Trioxide affects mitotic cell cycle] which results in increased mitotic G1 phase, in MCF-7 Cells (PMID 32645343)
- [Arsenic Trioxide co-treated with BIBR 1532] affects mitotic cell cycle, in MCF-7 Cells (PMID 32645343)
- [Arsenic Trioxide co-treated with Homoharringtonine] affects mitotic cell cycle, in Macrophages, Cell Line, Tumor (PMID 31307525)
- Arsenic Trioxide results in decreased mitotic cell cycle, in Breast, Cell Line, Tumor (PMID 12181429)
- Arsenic Trioxide results in decreased mitotic cell cycle, in HeLa Cells (PMID 12181429)
- Arsenic Trioxide results in decreased mitotic cell cycle, in Ovary, Cell Line, Tumor (PMID 12181429)
- Arsenic Trioxide results in decreased mitotic cell cycle, in Lung, Cell Line, Tumor (PMID 12181429)
- BIBR 1532 promotes the reaction [[Arsenic Trioxide affects mitotic cell cycle] which results in increased mitotic G1 phase], in MCF-7 Cells (PMID 32645343)
- [NVP-BKM120 co-treated with Arsenic Trioxide] affects mitotic cell cycle, in MCF-7 Cells (PMID 31539632)
- [[NVP-BKM120 co-treated with Arsenic Trioxide] affects mitotic cell cycle] which results in increased mitotic G1 phase, in MCF-7 Cells (PMID 31539632)
- Arsenic Trioxide affects mitotic cell cycle process, in HaCaT Cells (PMID 31597699)
- Arsenic Trioxide affects mitotic cell cycle process, in MCF-7 Cells (PMID 36442592)
- Arsenic Trioxide affects mitotic cell cycle process, in Bone Marrow, Macrophages, Cell Line, Tumor (PMID 34413873, 36352148)
- Arsenic Trioxide affects mitotic cell cycle process, in Prostate, Cell Line, Tumor (PMID 35487055)
- Arsenic Trioxide affects mitotic cell cycle process, in K562 Cells (PMID 34025784)
- [Arsenic Trioxide affects mitotic cell cycle process] which results in decreased mitotic S phase, in Bone Marrow, Macrophages, Cell Line, Tumor (PMID 36352148)
- [Arsenic Trioxide affects mitotic cell cycle process] which results in decreased mitotic S phase, in K562 Cells (PMID 34025784)
- [Arsenic Trioxide affects mitotic cell cycle process] which results in increased mitotic G2 phase, in HaCaT Cells (PMID 31597699)
- [Calcitriol co-treated with Arsenic Trioxide] affects mitotic cell cycle process, in K562 Cells (PMID 34025784)
- [[Calcitriol co-treated with Arsenic Trioxide] affects mitotic cell cycle process] which results in decreased mitotic S phase, in K562 Cells (PMID 34025784)
- [Curcumin co-treated with Arsenic Trioxide] affects mitotic cell cycle process, in Bone Marrow, Macrophages, Cell Line, Tumor (PMID 36352148)
- [Curcumin co-treated with Arsenic Trioxide] affects mitotic cell cycle process, in PC-3 Cells (PMID 35487055)
- [Curcumin co-treated with Arsenic Trioxide] affects mitotic cell cycle process, in Prostate, Cell Line, Tumor (PMID 35487055)
- [[Curcumin co-treated with Arsenic Trioxide] affects mitotic cell cycle process] which results in decreased mitotic S phase, in Bone Marrow, Macrophages, Cell Line, Tumor (PMID 36352148)
- 4-amino-1,8-naphthalimide inhibits the reaction [Arsenic Trioxide results in increased mitotic G2 DNA damage checkpoint signaling], in Hep G2 Cells (PMID 25499136)
- Arsenic Trioxide results in increased mitotic G2 DNA damage checkpoint signaling, in Hep G2 Cells (PMID 25499136)
- Arsenic Trioxide promotes the reaction [paricalcitol results in increased monocyte differentiation], in U937 Cells (PMID 15781666)
- [paricalcitol co-treated with Arsenic Trioxide] results in increased monocyte differentiation, in Bone Marrow, Myeloid Cells, Cell Line, Tumor (PMID 15781666)
- [paricalcitol co-treated with Arsenic Trioxide] results in increased monocyte differentiation, in HL-60 Cells (PMID 15781666)
- Arsenic Trioxide results in decreased morphogenesis of an endothelium, in Human Umbilical Vein Endothelial Cells (PMID 31274337)
- calpain inhibitor 2 inhibits the reaction [Arsenic Trioxide results in decreased morphogenesis of an endothelium], in Human Umbilical Vein Endothelial Cells (PMID 31274337)
- Arsenic Trioxide results in increased mRNA methylation, in Hepatocytes, Cell Line (PMID 35226250)
- [Arsenic Trioxide results in increased mRNA methylation] which results in increased abundance of N-methyladenosine, in Hepatocytes, Cell Line (PMID 35226250)
- AS3MT mRNA promotes the reaction [Arsenic Trioxide results in increased mRNA methylation], in Hepatocytes, Cell Line (PMID 35226250)
- AS3MT mRNA promotes the reaction [[Arsenic Trioxide results in increased mRNA methylation] which results in increased abundance of N-methyladenosine], in Hepatocytes, Cell Line (PMID 35226250)
- Arsenic Trioxide results in decreased myofibroblast differentiation, in Foreskin, Fibroblasts, Cells, Cultured (PMID 30317545)
- Arsenic Trioxide promotes the reaction [N-(4-(1-benzoylpiperidin-4-yl)butyl)-3-(pyridin-3-yl)acrylamide results in decreased NAD biosynthesis via nicotinamide riboside salvage pathway], in Mouth, Cell Line, Tumor (PMID 28501332)
- Arsenic Trioxide promotes the reaction [[N-(4-(1-benzoylpiperidin-4-yl)butyl)-3-(pyridin-3-yl)acrylamide results in decreased NAD biosynthesis via nicotinamide riboside salvage pathway] which results in decreased abundance of NAD], in Mouth, Cell Line, Tumor (PMID 28501332)
- Arsenic Trioxide affects NAD biosynthetic process, in Stomach, Cell Line, Tumor (PMID 27044562)
- Arsenic Trioxide results in decreased NAD biosynthetic process, in Mouth, Cell Line, Tumor (PMID 28501332)
- [Arsenic Trioxide results in decreased NAD biosynthetic process] which results in decreased abundance of NAD, in Mouth, Cell Line, Tumor (PMID 28501332)
- N-(4-(1-benzoylpiperidin-4-yl)butyl)-3-(pyridin-3-yl)acrylamide promotes the reaction [Arsenic Trioxide results in decreased NAD biosynthetic process], in Mouth, Cell Line, Tumor (PMID 28501332)
- N-(4-(1-benzoylpiperidin-4-yl)butyl)-3-(pyridin-3-yl)acrylamide promotes the reaction [[Arsenic Trioxide results in decreased NAD biosynthetic process] which results in decreased abundance of NAD], in Mouth, Cell Line, Tumor (PMID 28501332)
- [Arsenic Trioxide co-treated with Ascorbic Acid co-treated with Disulfiram] results in decreased NADH regeneration, in Pancreas, Cell Line, Tumor (PMID 24126434)
- Arsenic Trioxide results in increased NADPH oxidation, in Umbilical Veins, Human Umbilical Vein Endothelial Cells, Cells, Cultured (PMID 27750169)
- [Arsenic Trioxide results in increased NADPH oxidation] which results in increased chemical synthesis of Reactive Oxygen Species, in Umbilical Veins, Human Umbilical Vein Endothelial Cells, Cells, Cultured (PMID 27750169)
- Arsenic Trioxide inhibits the reaction [Deoxyglucose results in increased negative regulation of cAMP-dependent protein kinase activity], in Cell Line, Tumor (PMID 23041229)
- Arsenic Trioxide promotes the reaction [Tretinoin results in increased negative regulation of cell growth], in HL-60 Cells (PMID 20615082)
- Arsenic Trioxide results in increased negative regulation of cell growth, in Cell Line, Tumor (PMID 20698225, 20723298, 22944098)
- Arsenic Trioxide results in increased negative regulation of cell growth, in HL-60 Cells (PMID 20143188)
- Arsenic Trioxide results in increased negative regulation of cell growth, in K562 Cells (PMID 20143188)
- NOTCH1 protein inhibits the reaction [Arsenic Trioxide results in increased negative regulation of cell growth], in Cell Line, Tumor (PMID 22949821)
- [Arsenic Trioxide co-treated with apatinib] results in increased negative regulation of cell migration, in Lung, Cell Line, Tumor (PMID 39223679)
- Arsenic Trioxide results in increased negative regulation of cell migration, in Cell Line, Tumor (PMID 23232515)
- Arsenic Trioxide results in increased negative regulation of cell migration, in Brain, Stem Cells, Bone Marrow, Epithelial Cells, Cell Line, Tumor (PMID 38266058)
- Arsenic Trioxide analog results in increased negative regulation of cell population proliferation, in Cell Line, Tumor (PMID 22753750)
- [Arsenic Trioxide co-treated with apatinib] results in increased negative regulation of cell population proliferation, in Lung, Cell Line, Tumor (PMID 39223679)
- Arsenic Trioxide results in increased negative regulation of cell population proliferation, in Cell Line, Tumor (PMID 21687957, 22693909, 22753750)
- Arsenic Trioxide results in increased negative regulation of cell population proliferation, in Jurkat Cells (PMID 21176356)
- Arsenic Trioxide results in increased negative regulation of cell population proliferation, in Hepatic Stellate Cells, Cell Line (PMID 30677399)
- Arsenic Trioxide results in increased negative regulation of cell population proliferation, in Dendritic Cells (PMID 32642412)
- Arsenic Trioxide results in increased negative regulation of cell population proliferation, in Human Umbilical Vein Endothelial Cells (PMID 31274337)
- Arsenic Trioxide results in increased negative regulation of cell population proliferation, in Myeloid Progenitor Cells, Cell Line, Tumor (PMID 33070465)
- Arsenic Trioxide results in increased negative regulation of cell population proliferation, in Brain, Stem Cells, Bone Marrow, Epithelial Cells, Cell Line, Tumor (PMID 38266058)
- Arsenic Trioxide results in increased negative regulation of cell population proliferation, in Foreskin, Dermis, Endothelium, Lymphatic, Endothelial Cells, Cell Line (PMID 38275666)
- GRB10 protein promotes the reaction [[Arsenic Trioxide co-treated with apatinib] results in increased negative regulation of cell population proliferation], in Lung, Cell Line, Tumor (PMID 39223679)
- Tamoxifen promotes the reaction [Arsenic Trioxide results in increased negative regulation of cell population proliferation], in Cell Line, Tumor (PMID 21687957)
- ULK1 protein promotes the reaction [Arsenic Trioxide results in increased negative regulation of cell population proliferation], in Myeloid Progenitor Cells, Cell Line, Tumor (PMID 33070465)
- [gaillardin co-treated with Arsenic Trioxide] results in increased negative regulation of cellular metabolic process, in HL-60 Cells (PMID 38382534)
- Arsenic Trioxide results in increased negative regulation of delayed rectifier potassium channel activity, in Myocytes, Cardiac (PMID 23103450)
- Arsenic Trioxide results in increased negative regulation of delayed rectifier potassium channel activity, in Cells, Cultured (PMID 23103450)
- Arsenic Trioxide results in increased negative regulation of fat cell proliferation, in Mesenchymal Stem Cells (PMID 21257625)
- Arsenic Trioxide results in increased negative regulation of fat cell proliferation, in Cells, Cultured (PMID 21257625)
- Arsenic Trioxide promotes the reaction [Sorafenib results in increased negative regulation of G0 to G1 transition], in Hepatocytes, Cell Line, Tumor (PMID 25416439)
- Arsenic Trioxide results in increased negative regulation of G0 to G1 transition, in Hepatocytes, Cell Line, Tumor (PMID 25416439)
- Sorafenib promotes the reaction [Arsenic Trioxide results in increased negative regulation of G0 to G1 transition], in Hepatocytes, Cell Line, Tumor (PMID 25416439)
- Arsenic Trioxide results in increased negative regulation of G1/S transition of mitotic cell cycle, in Foreskin, Dermis, Endothelium, Lymphatic, Endothelial Cells, Cell Line (PMID 38275666)
- Arsenic Trioxide results in increased negative regulation of G2/M transition of mitotic cell cycle, in Cell Line, Tumor (PMID 22730174)
- Arsenic Trioxide results in increased negative regulation of G2/M transition of mitotic cell cycle, in HeLa Cells (PMID 21792014)
- Arsenic Trioxide results in increased negative regulation of G2/M transition of mitotic cell cycle, in Bronchioles, Epithelial Cells, Cell Line (PMID 24934751)
- Arsenic Trioxide results in increased negative regulation of G2/M transition of mitotic cell cycle, in Osteoblasts, Cell Line, Tumor (PMID 27592447)
- PTEN protein promotes the reaction [Arsenic Trioxide results in increased negative regulation of G2/M transition of mitotic cell cycle], in Cell Line, Tumor (PMID 22730174)
- Arsenic Trioxide results in increased negative regulation of gene expression, in Cell Line, Tumor (PMID 22988968)
- Arsenic Trioxide results in increased negative regulation of hh target transcription factor activity, in Neuroglia, Cell Line, Tumor (PMID 24685274)
- Arsenic Trioxide results in increased negative regulation of histone H3-K9 acetylation, in Urothelium, Cell Line (PMID 25574600)
- Arsenic Trioxide results in increased negative regulation of lymphangiogenesis, in Foreskin, Dermis, Endothelium, Lymphatic, Endothelial Cells, Cell Line (PMID 38275666)
- [Arsenic Trioxide results in increased positive regulation of apoptotic process] which results in increased negative regulation of lymphangiogenesis, in Foreskin, Dermis, Endothelium, Lymphatic, Endothelial Cells, Cell Line (PMID 38275666)
- Acetylcysteine inhibits the reaction [Arsenic Trioxide results in increased negative regulation of mitochondrial membrane potential], in Cell Line, Tumor (PMID 21327864)
- Acetylcysteine inhibits the reaction [XBP1 protein inhibits the reaction [Arsenic Trioxide results in increased negative regulation of mitochondrial membrane potential]], in Cell Line, Tumor (PMID 21138464)
- Arsenic Trioxide analog results in increased negative regulation of mitochondrial membrane potential, in Cell Line, Tumor (PMID 22753750)
- Arsenic Trioxide results in increased negative regulation of mitochondrial membrane potential, in Cell Line, Tumor (PMID 20723298, 21138464, 21327864)
- Arsenic Trioxide results in increased negative regulation of mitochondrial membrane potential, in Foreskin, Dermis, Endothelium, Lymphatic, Endothelial Cells, Cell Line (PMID 38275666)
- Arsenic Trioxide results in increased negative regulation of mitochondrial membrane potential, in A549 Cells (PMID 37230480)
- [Cyclosporine co-treated with Arsenic Trioxide] results in increased negative regulation of mitochondrial membrane potential, in Cervix Uteri, Cell Line, Tumor (PMID 36100036)
- NFE2L2 protein inhibits the reaction [Arsenic Trioxide results in increased negative regulation of mitochondrial membrane potential], in Cell Line, Tumor (PMID 21327864)
- XBP1 protein inhibits the reaction [Arsenic Trioxide results in increased negative regulation of mitochondrial membrane potential], in Cell Line, Tumor (PMID 21138464)
- 2-(4-morpholinyl)-8-phenyl-4H-1-benzopyran-4-one promotes the reaction [Arsenic Trioxide results in increased negative regulation of mitotic cell cycle], in Epithelial Cells, Cell Line, Tumor (PMID 25791921)
- 2-(4-morpholinyl)-8-phenyl-4H-1-benzopyran-4-one promotes the reaction [Arsenic Trioxide results in increased negative regulation of mitotic cell cycle], in MCF-7 Cells (PMID 25791921)
- Aprepitant promotes the reaction [Arsenic Trioxide results in increased negative regulation of mitotic cell cycle], in B-Lymphocytes, Cell Line, Tumor (PMID 30145367)
- Arsenic Trioxide affects negative regulation of mitotic cell cycle, in HEK293 Cells (PMID 25574600)
- Arsenic Trioxide affects negative regulation of mitotic cell cycle, in Urothelium, Cell Line (PMID 25574600)
- [Arsenic Trioxide co-treated with Cisplatin] results in increased negative regulation of mitotic cell cycle, in K562 Cells (PMID 29944906)
- [Arsenic Trioxide co-treated with Cisplatin] results in increased negative regulation of mitotic cell cycle, in Blood, Cell Line, Tumor (PMID 29944906)
- [Arsenic Trioxide co-treated with PDGFB protein] results in increased negative regulation of mitotic cell cycle, in Lung, Fibroblasts (PMID 35276128)
- [Arsenic Trioxide co-treated with VS-5584] results in increased negative regulation of mitotic cell cycle, in Blood, Cell Line, Tumor (PMID 29574283)
- Arsenic Trioxide promotes the reaction [Aprepitant results in increased negative regulation of mitotic cell cycle], in B-Lymphocytes, Cell Line, Tumor (PMID 30145367)
- Arsenic Trioxide promotes the reaction [PD 173074 results in increased negative regulation of mitotic cell cycle], in Lung, Epithelial Cells, Cell Line, Tumor (PMID 27794399)
- Arsenic Trioxide promotes the reaction [Resveratrol results in increased negative regulation of mitotic cell cycle], in Lung, Cell Line, Tumor (PMID 26772155)
- Arsenic Trioxide results in increased negative regulation of mitotic cell cycle, in HeLa Cells (PMID 18726487, 22496355, 29059232)
- Arsenic Trioxide results in increased negative regulation of mitotic cell cycle, in Blood, Cell Line, Tumor (PMID 12962562, 15228664, 17697580)
- Arsenic Trioxide results in increased negative regulation of mitotic cell cycle, in Stomach, Cell Line, Tumor (PMID 15904916)
- Arsenic Trioxide results in increased negative regulation of mitotic cell cycle, in Liver, Cell Line, Tumor (PMID 15774171)
- Arsenic Trioxide results in increased negative regulation of mitotic cell cycle, in Lung, Cell Line, Tumor (PMID 14703445, 26772155)
- Arsenic Trioxide results in increased negative regulation of mitotic cell cycle, in Jurkat Cells (PMID 12962562)
- Arsenic Trioxide results in increased negative regulation of mitotic cell cycle, in B-Lymphocytes, Cell Line, Tumor (PMID 12864950, 29159499, 30145367)
- Arsenic Trioxide results in increased negative regulation of mitotic cell cycle, in HL-60 Cells (PMID 12429934, 20143188, 20723295)
- Arsenic Trioxide results in increased negative regulation of mitotic cell cycle, in U937 Cells (PMID 12429934, 30012499)
- Arsenic Trioxide results in increased negative regulation of mitotic cell cycle, in Plasma Cells, Cell Line, Tumor (PMID 10850458)
- Arsenic Trioxide results in increased negative regulation of mitotic cell cycle, in Bone Marrow, Cell Line, Tumor (PMID 10850458, 30012499, 30316766)
- Arsenic Trioxide results in increased negative regulation of mitotic cell cycle, in K562 Cells (PMID 20143188)
- Arsenic Trioxide results in increased negative regulation of mitotic cell cycle, in Epithelial Cells, Cell Line, Tumor (PMID 25791921)
- Arsenic Trioxide results in increased negative regulation of mitotic cell cycle, in MCF-7 Cells (PMID 25791921)
- Arsenic Trioxide results in increased negative regulation of mitotic cell cycle, in Monocytes, Cell Line, Tumor (PMID 26708503)
- Arsenic Trioxide results in increased negative regulation of mitotic cell cycle, in Keratinocytes, Cell Line (PMID 24801890)
- Arsenic Trioxide results in increased negative regulation of mitotic cell cycle, in Lung, Epithelial Cells, Cell Line, Tumor (PMID 27794399)
- Arsenic Trioxide results in increased negative regulation of mitotic cell cycle, in Brain, Cell Line, Tumor (PMID 29274334, 29898774)
